Reaction catalysed:
- choline + 2 O2 + H2O = glycine betaine + 2 H2O2 + H(+)
Rhea reactions: choline + 2 O2 + H2O = glycine betaine + 2 H2O2 + H(+) (RHEA:11536)
Cofactors recorded on its proteins: FAD (2)
Pathways recorded on its proteins:
- Amine and polyamine biosynthesis; betaine biosynthesis via choline pathway; betaine from choline (2)

Swiss-Prot proteins (2 in 2 organisms):
- Alcaligenes sp: P16101
- Arthrobacter globiformis: codA (Q7X2H8)

This is EC 1.1.3.17, choline oxidase.
Class: Oxidoreductases (EC 1.-.-.-) > Acting on the CH-OH group of donors (EC 1.1.-.-) > With oxygen as acceptor (EC 1.1.3.-)
Comments:
- In many bacteria, plants and animals, the osmoprotectant betaine is synthesized using different enzymes to catalyze the conversion of (1) choline into betaine aldehyde and (2) betaine aldehyde into betaine.
- In plants, the first reaction is catalyzed by EC 1.14.15.7, whereas in animals and many bacteria, it is catalyzed by either EC 1.1.99.1 or EC 1.1.3.17.
- The enzyme involved in the second step, EC 1.2.1.8, appears to be the same in those plants, animals and bacteria that use two separate enzymes.
